Transcription factor: NRL (neural retina leucine zipper)
Species: Homo sapiens
Database: OmniPath curated transcription factor targets

Targets, with the resources that list them (4):
- RHO (rhodopsin): CollecTRI, DoRothEA, ExTRI, GEREDB, NTNU.Curated, PAZAR, SIGNOR, TRRUST; PMID 11328746, 11477108, 12566383, 15277472, 15328344, 17141759, 17653056, 17656371 and 7 more
- NR2E3 (nuclear receptor subfamily 2 group E member 3): CollecTRI, DoRothEA, ExTRI, GEREDB, TRRUST; PMID 18294621, 20551322
- RBP3 (retinol binding protein 3): CollecTRI, DoRothEA, ExTRI, SIGNOR, TRRUST; PMID 15277472, 20517486
- PDE6B (phosphodiesterase 6B): CollecTRI, DoRothEA, ExTRI, TRRUST; PMID 12566383, 17141759
